Base excision repair causes age-dependent accumulation of single-stranded DNA breaks that contribute to Parkinson disease pathology
Base excision repair causes age-dependent accumulation of single-stranded DNA breaks that contribute to Parkinson disease pathology. Tanima SenGupta, et al. Cell Rep. 2021 Sep 7;36(10):109668. PMC8441048, F7

BER act as a susceptibility modifier in C. elegans PD animalsAge-dependent accumulation of mitochondrial and nuclear DNA repair intermediates are generated through incomplete repair of endogenous base damage via the BER pathway. These repair intermediates promote DA neuronal vulnerability and degeneration in wild-type PD animals. In NTH-1-deficient nematodes, BER generated repair intermediates are not generated, but a state of mild mitochondrial dysfunction is induced, resulting in elevated H2O2 levels through the activity of SODs. In turn, SKN-1, LMD-3, and JNK-1 are stimulated to orchestrate a response that protects DA neurons from α-syn induced neurotoxicity via mitohormesis.

Possible Homo sapiens genes, matched automatically to the figure's text: SOD2, SOD3, SOD1
